Data on one enzyme class from the literature (BRENDA)
Reaction: 3-phospho-D-glyceroyl phosphate + (Phosphate)n = 3-phosphoglycerate + (phosphate)n+1
Natural substrates and products in Escherichia coli: 1,3-diphosphoglyceric acid + (polyphosphate)n -> 3-phosphoglycerate + (polyphosphate)n+1 (n is 180) [Kulaev 1971]
pH optimum in Escherichia coli: 7.2 (assay at) [Kulaev 1971]
Temperature optimum in Escherichia coli: 37 °C (assay at) [Kulaev 1971]
Storage in Escherichia coli: 2-4°C, crude extract, storage for 5-7 h [Kulaev 1971]
Purification in Escherichia coli: strain B, partial [Kulaev 1971]
Natural substrates and products in Micrococcus luteus / Propionibacterium freudenreichii subsp. shermanii: 1,3-diphosphoglyceric acid + (polyphosphate)n -> 3-phosphoglycerate + (polyphosphate)n+1 (n is 180) [Kulaev 1971]
pH optimum in Micrococcus luteus / Propionibacterium freudenreichii subsp. shermanii: 7.2 (assay at) [Kulaev 1971]
Temperature optimum in Micrococcus luteus / Propionibacterium freudenreichii subsp. shermanii: 37 °C (assay at) [Kulaev 1971]
Storage in Micrococcus luteus / Propionibacterium freudenreichii subsp. shermanii: 2-4°C, crude extract, storage for 5-7 h [Kulaev 1971]
Purification in Micrococcus luteus / Propionibacterium freudenreichii subsp. shermanii: partial [Kulaev 1971]
Natural substrates and products in Neurospora crassa: 1,3-diphosphoglyceric acid + (polyphosphate)n -> 3-phosphoglycerate + (polyphosphate)n+1 (n is 180) [Kulaev 1971]
pH optimum in Neurospora crassa: 7.2 (assay at) [Kulaev 1971]
Temperature optimum in Neurospora crassa: 37 °C (assay at) [Kulaev 1971]
Purification in Neurospora crassa: wild type and 286-10HSa mutant, partial [Kulaev 1971]
Natural substrates and products in Penicillium chrysogenum: 1,3-diphosphoglyceric acid + (polyphosphate)n -> 3-phosphoglycerate + (polyphosphate)n+1 (n is 180) [Kulaev 1971]
pH optimum in Penicillium chrysogenum: 7.2 (assay at) [Kulaev 1971]
Temperature optimum in Penicillium chrysogenum: 37 °C (assay at) [Kulaev 1971]
Purification in Penicillium chrysogenum: Q-176, partial [Kulaev 1971]
Natural substrates and products in Escherichia coli B / ATCC 11303: 1,3-diphosphoglyceric acid + (polyphosphate)n -> 3-phosphoglycerate + (polyphosphate)n+1 (n is 180) [Kulaev 1971]
Natural substrates and products in Penicillium chrysogenum Q-176: 1,3-diphosphoglyceric acid + (polyphosphate)n -> 3-phosphoglycerate + (polyphosphate)n+1 (n is 180) [Kulaev 1971]

Enzyme: EC 2.7.4.17: 3-phosphoglyceroyl-phosphate-polyphosphate phosphotransferase.
Class: Transferases > Transferring phosphorus-containing groups > Phosphotransferases with a phosphate group as acceptor
Synonyms: 1,3-diphosphoglycerate-polyphosphate phosphotransferase, 1,3-diphosphoglycerate:polyphosphate-phosphotransferase, 3-phosphoglycerol phosphate-polyphosphate phosphotransferase, phosphotransferase, diphosphoglycerate-polyphosphate
Protein in Escherichia coli: studied in [Kulaev 1971]
Protein in Micrococcus luteus / Propionibacterium freudenreichii subsp. shermanii: studied in [Kulaev 1971]
Protein in Neurospora crassa: wild type and 286-10HSa mutant [Kulaev 1971]
Protein in Penicillium chrysogenum: Q-176 [Kulaev 1971]
Protein in Escherichia coli B / ATCC 11303: studied in [Kulaev 1971]
Protein in Penicillium chrysogenum Q-176: Q-176 [Kulaev 1971]

References:
[Kulaev 1971] Kulaev, I.S.; Bobyk, M.A.; Nikolaev, N.N.; Sergeev, N.S.; Uryson, S.O. Polyphosphate-synthesizing enzymes of some fungi and bacteria (1971), Biokhimiya, 36, 943-949.